conserved hypothetical protein (PA5478)

Organism: Pseudomonas aeruginosa PAO1
Location: Cytoplasmic Membrane
Specific function: nucleoside binding

Gene Ontology:
Function: nucleoside binding